HIST1H2BA: innate immunity interactions
Curated in InnateDB. Organism: Homo sapiens.

- APP interacts with HIST1H2BA (physical association). protein array, PMID 21832049